# Glycogen Storage Disease Type II, Infantile
Organism: Homo sapiens
Source: DisGeNet, disease

Members (2):
GAA, TNNT2